Complex: LGR5-RNF43-RSPO1 complex
Species: Homo sapiens
Database: CORUM
Functions: G protein-coupled receptor signaling pathway; Wnt signaling pathway
Cell line: HEK293TS cells
Purification: x-ray crystallography
Reference: PMID 23756651

Subunits (3):
- RSPO1 (R-spondin 1): R-spondin-1
- LGR5 (leucine rich repeat containing G protein-coupled receptor 5): Leucine-rich repeat-containing G-protein coupled receptor 5
- RNF43 (ring finger protein 43): E3 ubiquitin-protein ligase RNF43
